Type: synthetic organic

Targets:
- 5-HT1A receptor [HTR1A] (antagonist; pKi 6.4; human; PMID 9760039)
- 5-HT2A receptor [HTR2A] (antagonist; pKi 8.6; human; PMID 2233697)
- 5-HT7 receptor [Htr7] (antagonist; pKi 7.5; mouse; PMID 8394987)
- 5-HT7 receptor [Htr7] (antagonist; pKi 7.0; rat; PMID 8397408)
- D1 receptor [DRD1] (antagonist; pKi 6.5-8.5; human; PMID 1826762, 7525564)
- D2 receptor [DRD2] (antagonist; pKi 7.5-8.7; human; PMID 8301582, 7907989, 7576010, 8301592)
- D3 receptor [Drd3] (antagonist; pKi 7.3-7.5; rat; PMID 7576010)
- D3 receptor [DRD3] (antagonist; pKi 6.7-8.0; human; PMID 8301582, 8531103, 8301592)
- D4 receptor [DRD4] (antagonist; pKi 6.3; human; PMID 8967990)
- D5 receptor [DRD5] (antagonist; pKi 7.6; human; PMID 1826762)

Ligand: (+)-butaclamol